Pathway: NAD(+) biosynthesis
Organism: Shewanella frigidimarina (strain NCIMB 400)

Class: Cofactor biosynthesis

Sub-pathway: deamido-NAD(+) from nicotinate D-ribonucleotide
Step 1 of 1: Probable nicotinate-nucleotide adenylyltransferase, gene nadD (Sfri_0702), UniProt Q087K5, EC 2.7.7.18
  nicotinate beta-D-ribonucleotide + ATP + H(+) = deamido-NAD(+) + diphosphate [RHEA:22860]
  Evidence for the pathway: by sequence model

Sub-pathway: NAD(+) from deamido-NAD(+) (ammonia route)
Step 1 of 1: NH(3)-dependent NAD(+) synthetase, gene nadE (Sfri_1542), UniProt Q084C2, EC 6.3.1.5
  deamido-NAD(+) + NH4(+) + ATP = AMP + diphosphate + NAD(+) + H(+) [RHEA:21188]
  Evidence for the pathway: by sequence model
